(13R)-hydroperoxy-(9Z,11E)-octadecadienoate (cpd37473) in ModelSEED biochemistry

formula C18H31O4, charge -1; SMILES CCCCC[C@H](/C=C/C=C\CCCCCCCC(=O)[O-])OO; InChIKey JDSRHVWSAMTSSN-PIHGWCCBSA-M

Synonyms: (13R)-HPODE; (9Z,11E)-(13R)-13- hydroperoxyoctadeca-9,11-dienoate; (9Z,11E,13R)-13-hydroperoxyoctadeca-9,11-dienoate; (9Z,11E,13R)-13-hydroperoxyoctadecadienoate

MetaCyc CPD-22987; ChEBI 133985

Formed in:
- O2 + Linoleate => (13R)-hydroperoxy-(9Z,11E)-octadecadienoate (rxn53106)
- (9Z,12Z)-(11S)-11-Hydroperoxyoctadeca-9,12-dienoate <=> (13R)-hydroperoxy-(9Z,11E)-octadecadienoate (rxn53120)
- linoleic acid hydroperoxide <=> (13R)-hydroperoxy-(9Z,11E)-octadecadienoate (rxn60718)
Consumed in:
- (13R)-hydroperoxy-(9Z,11E)-octadecadienoate <=> 9(S)-HPOD (rxn53114)